Olfr968 (MGI:MGI:3030802)
Organism: Mus musculus
Type: Gene Ontology causal activity model

Annotated activities:
- Or8g53 acts causally upstream of or within sensory perception of smell [PMID 14611657]
- Or8g53 acts causally upstream of or within G protein-coupled receptor signaling pathway [PMID 14611657]
- Or8g53 has olfactory receptor activity [PMID 14611657]
Other statements:
- Or8g53 (located in membrane) [PMID 14611657]